Reaction: H(+) [side 1] + ADP [side 1] + guanine [side 2] + phosphate [side 1] = ATP [side 1] + guanine [side 1] + H2O [side 1]
Mass and charge balanced. Transport between compartments.
Compounds:
- H(+) (MNXM1; mnx:PROTON), H, charge 1, SMILES [H+]
- ADP (MNXM40333; chebi:456216), C10H12N5O10P2, charge -3, SMILES NC1=NC=NC2=C1N=CN2[C@@H]1O[C@H](COP(=O)([O-])OP(=O)([O-])[O-])[C@@H](O)[C@H]1O
- guanine (MNXM733114; chebi:16235), C5H5N5O, charge 0, SMILES NC1=NC2=C(N=CN2)C(=O)N1
- phosphate (MNXM9; chebi:43474), HO4P, charge -2, SMILES [H]OP(=O)([O-])[O-]
- ATP (MNXM3; chebi:30616), C10H12N5O13P3, charge -4, SMILES NC1=NC=NC2=C1N=CN2[C@@H]1O[C@H](COP(=O)([O-])OP(=O)([O-])OP(=O)([O-])[O-])[C@@H](O)[C@H]1O
- H2O (WATER; mnx:WATER), H2O, charge 0, SMILES [H]O[H]

The same reaction in each source database:
- MetaCyc: ATP [inside] + guanine [inside] + H2O [inside] => ADP [inside] + guanine [outside] + phosphate [inside] + H+ [inside]
- ModelSEED: H2O [inside] + ATP [inside] + Guanine [inside] = ADP [inside] + Phosphate [inside] + H+ [inside] + Guanine [outside]

Names: ABC-type guanine transporter
EC numbers: 7.6.2.6 (ABC-type guanine transporter); 7.6.2.e
Source identifiers: MetaCyc 3.6.3.37-RXN, ModelSEED rxn45047
MetaNetX MNXR115567
